ALK1 signaling events
Signed pathway graph from NCI-PID. Organism: Homo sapiens.

BMP9/ACTR2/Endoglin/ALK1 (dimer) is a complex of Endoglin (dimer), ACTR2 (dimer), BMP9 (dimer), FKBP12/ALK1 (dimer)
BMP9/ACTR2/Endoglin/ALK1 (dimer) activates or gives rise to (+) SMAD1-5-8-active
BMP9/ACTR2/Endoglin/ALK1 (dimer) suppresses (-) endothelial cell proliferation (process); endothelial cell migration (process)
Activin A/ACTR2/Endoglin (dimer) is a complex of Endoglin (dimer), ACTR2 (dimer), Activin A
Activin A/ACTR2/Endoglin/ALK1 (dimer) is a complex of Activin A/ACTR2/Endoglin (dimer), FKBP12/ALK1 (dimer)
BMP9/BMPR2/Endoglin/ALK1 (dimer) is a complex of Endoglin (dimer), BMPR2 (homodimer), BMP9 (dimer), FKBP12/ALK1 (dimer)
BMP9/BMPR2/Endoglin/ALK1 (dimer) activates or gives rise to (+) SMAD1-5-8-active
BMP9/BMPR2/Endoglin/ALK1 (dimer) suppresses (-) endothelial cell proliferation (process); endothelial cell migration (process)
BMP9/BMPR2/Endoglin/ALK1 (dimer)/CK2B is a complex of Endoglin (dimer), BMPR2 (homodimer), BMP9 (dimer), CK2B/FKBP12/ALK1 (dimer)
BMP9/BMPR2/Endoglin/ALK1 (dimer)/CK2B activates or gives rise to (+) SMAD1-5-8-active
Activin A/ACTR2A (dimer) is a complex of ALK2 (dimer), ACTR2A (dimer), Activin A
ALK2/ACTR2A (dimer) is a complex of ALK2 (dimer), ACTR2A (dimer), Activin A
TGFB1 (dimer) activates or gives rise to (+) ERK1-2-active
TGFB1/TGFBR2/Endoglin (dimer) is a complex of Endoglin (dimer), TGFBR2 (dimer), TGFB1 (dimer)
TGFB1/TGFBR2/Endoglin/TGFBR1/ALK1 is a complex of TGFB1/TGFBR2/Endoglin (dimer), FKBP12/TGFBR1 (dimer), FKBP12/ALK1 (dimer)
TGFB1/TGFBR2/Endoglin/TGFBR1/ALK1 promotes (+) endothelial cell proliferation (process)
TGFB1/TGFBR2/Endoglin/TGFBR1/ALK1 suppresses (-) sprouting angiogenesis (process)
TGFB1/TGFBR2/Endoglin/TGFBR1/ALK1/CK2B is a complex of TGFB1/TGFBR2/Endoglin (dimer), FKBP12/TGFBR1 (dimer), CK2B/FKBP12/ALK1 (dimer)
TGFB1/TGFBR2/Endoglin/TGFBR1/ALK1/CK2B activates or gives rise to (+) SMAD1-5-8-active
Endoglin (dimer)/beta Arrestin2 is a complex of ARRB2, Endoglin (dimer)
Endoglin (dimer)/beta Arrestin2 inhibits (-) ERK1-2-active
TGFB1/TGFBR2/Endoglin/TGFBR1/ALK1/CAV1 is a complex of CAV1, TGFB1/TGFBR2/Endoglin/TGFBR1/ALK1
TGFB1/TGFBR2/Endoglin/TGFBR1/ALK1/CAV1 activates or gives rise to (+) SMAD1-5-8-active
ERK1-2 activates or gives rise to (+) ERK1-2-active
SMAD1-5-8 activates or gives rise to (+) SMAD1-5-8-active
TGFB1/TGFBR2/Endoglin/TGFBR1/ALK1/PPP1CA is a complex of SMAD7, PPP1CA, TGFB1/TGFBR2/Endoglin/TGFBR1/ALK1
TGFB1/TGFBR2/Endoglin/TGFBR1/ALK1/PPP1CA inhibits (-) SMAD1-5-8-active
TGFB3/TGFBR2/Endoglin (dimer) is a complex of Endoglin (dimer), TGFBR2 (dimer), TGFB3 (dimer)
TGFB3/TGFBR2/Endoglin/TGFBR1/ALK1 is a complex of TGFB3/TGFBR2/Endoglin (dimer), FKBP12/TGFBR1 (dimer), FKBP12/ALK1 (dimer)
TGFB3/TGFBR2/Endoglin/TGFBR1/ALK1 activates or gives rise to (+) SMAD1-5-8-active
SMAD4/SMAD1-5-8 (dimer) is a complex of SMAD4, SMAD1-5-8-active
SMAD4/SMAD1-5-8 (dimer) activates or gives rise to (+) SMAD4/SMAD1-5-8 (dimer)
SMAD4/SMAD1-5-8 (dimer) activates transcription of (+) TLX2; ID1
ID1 promotes (+) endothelial cell migration (process)
FKBP1A is released or formed from Activin A/ACTR2/Endoglin (dimer), ACTR2 (dimer), CK2B/FKBP12/ALK1 (dimer), Endoglin (dimer), BMPR2 (homodimer), BMP9 (dimer), TGFB3/TGFBR2/Endoglin (dimer), TGFB1/TGFBR2/Endoglin (dimer), FKBP12/TGFBR1 (dimer), FKBP12/ALK1 (dimer)

Genes (14): ACTR2, ARRB2, BMPR2, CAV1, FKBP1A, ID1, PPP1CA, SMAD4, SMAD7, TGFB1, TGFB3, TGFBR1, TGFBR2, TLX2